RHEA:82703: okaramine C + 2 reduced [NADPH--hemoprotein reductase] + 2 O2 = okaramine A + 2 oxidized [NADPH--hemoprotein reductase] + 4 H2O + 2 H(+)

Left side:
- okaramine C: CHEBI:193028; formula C32H36N4O3, charge 0; SMILES C=CC(C)(C)c1[nH]c2ccccc2c1C[C@@H]1NC(=O)[C@@H]2C[C@]3(O)c4ccccc4N(C(C)(C)C=C)[C@@H]3N2C1=O
- 2 x reduced [NADPH--hemoprotein reductase]: GENERIC:11964; reactive part FMNH2 (CHEBI:57618)
- 2 x O2 [dioxygen]: CHEBI:15379; formula O2, charge 0; SMILES O=O
Right side:
- okaramine A: CHEBI:232464; formula C32H32N4O3, charge 0; SMILES C=CC(C)(C)N1c2ccccc2[C@@]2(O)C[C@H]3C(=O)N4/C=C\C(C)(C)c5[nH]c6ccccc6c5/C=C\4C(=O)N3[C@@H]12
- 2 x oxidized [NADPH--hemoprotein reductase]: GENERIC:11965; reactive part FMN (CHEBI:58210)
- 2 x H(+) [hydron]: CHEBI:15378; formula H, charge 1; SMILES [H+]
- 4 x H2O [water]: CHEBI:15377; formula H2O, charge 0; SMILES O
Reaction SMILES (left to right): [H][C@]12N(C(C)(C)C=C)C3=CC=CC=C3[C@@]1(O)C[C@@]1([H])C(=O)N[C@@H](CC3=C(C(C)(C)C=C)NC4=C3C=CC=C4)C(=O)N21.CC1=C(C)C=C2C(=C1)NC1=C(NC(=O)NC1=O)N2C[C@H](O)[C@H](O)[C@H](O)COP(=O)([O-])[O-].CC1=C(C)C=C2C(=C1)NC1=C(NC(=O)NC1=O)N2C[C@H](O)[C@H](O)[C@H](O)COP(=O)([O-])[O-].O=O.O=O>>C=CC(C)(C)N1C2=C(C=CC=C2)[C@@]2(O)C[C@H]3C(=O)N4/C=C\C(C)(C)C5=C(/C=C\4C(=O)N3[C@@H]12)C1=C(C=CC=C1)N5.CC1=C(C)C=C2C(=C1)/N=C1/C(=O)[N-]C(=O)N=C1N2C[C@H](O)[C@H](O)[C@H](O)COP(=O)([O-])[O-].CC1=C(C)C=C2C(=C1)/N=C1/C(=O)[N-]C(=O)N=C1N2C[C@H](O)[C@H](O)[C@H](O)COP(=O)([O-])[O-].[H]O[H].[H]O[H].[H]O[H].[H]O[H].[H+].[H+]
Status: preliminary, chemically balanced.
Comment: This reaction has been inferred from deletion experiments.

Enzymes curated in Swiss-Prot (1 proteins, 1 organisms):
- Penicillium ochrochloron: okaD, Cytochrome P450 monooxygenase okaD (A0A2Z5U6I9; physiological direction left-to-right; experimental; PMID:28631282)

Literature: PMID:29384650, PMID:28631282
